SDHAP1 (Homo sapiens): relations recorded in Comparative Toxicogenomics Database
Pathway Commons computed the links between genes from records about chemicals. Many just mean that two genes share a chemical or a treatment in the cited papers.

SDHAP1 has its state changed by AQP7 [PMID 11972053, 32406909]; AQP9 [PMID 11972053, 19341753, 32406909]; AS3MT [PMID 28537708, 32406909]; CTSL [PMID 23968587, 32406909]; GSTO1 [PMID 16930657, 32406909]; PNP [PMID 12928150, 19248796, 32406909]; SLCO1B1 [PMID 16479312, 32406909].
SDHAP1 is affected by Resveratrol [PMID 23557933]; aristolochic acid A [PMID 33212167]; arsenite(3-) [PMID 32406909]; benzo[a]pyrene [PMID 27901495]; butan-1-ol [PMID 29432896]; crocidolite asbestos [PMID 29523930]; methyl methanesulfonate [PMID 23649840].
SDHAP1 is in a complex with G3BP1.